A KEGG ortholog group

[Functional classification]
- KEGG Orthology (KO) > Brite Hierarchies > Protein families: genetic information processing > Transcription factors
- Transcription factors > Prokaryotic type > Helix-turn-helix > Fur family

This ortholog is Fur family transcriptional regulator, ferric uptake regulator.
KEGG ortholog K03711
Symbol: fur, zur, furB

[Genes in model organisms]
- Escherichia coli K-12 MG1655: fur
- Bacillus subtilis subsp. subtilis 168: fur
- Mycobacterium tuberculosis H37Rv: zur
- Pseudomonas aeruginosa PAO1: PA2384, fur
- Synechocystis sp. PCC 6803: fur

[Cross-references]
- COG: COG0735
